WARS2 (tryptophanyl tRNA synthetase 2, mitochondrial)
Signalling relations curated in SPIKE. Organism: Homo sapiens.

- Upstream: MYC activates (+) WARS2 by transcription regulation. MYC putative target genes [Zeller 2006, PMID 17093053]